AKR1C3 (Homo sapiens): relations recorded in Comparative Toxicogenomics Database (part 1 of 2)
Gene-to-gene relations here were derived automatically, often by joining two papers through a shared chemical. They need not mean that one gene acts on the other.

AKR1C3 catalyses a step that follows the step catalysed by ABCB1 [PMID 9815696, 10617675, 12526924, 18955043, 20837989, 32588086 and 4 more]; ABCC1 [PMID 12088114, 15041471, 15498506, 20837989, 32588086, 33025066 and 1 more]; ABCG2 [PMID 20837989, 32588086, 33025066, 35972551]; ADCYAP1 [PMID 19010312, 19926922, 20036328, 25463305]; ADCYAP1R1 [PMID 19010312, 19926922, 20036328, 25463305]; ADIPOQ [PMID 19010312, 19081562, 20036328, 25463305]; AKR1C4 [PMID 19010312, 20036328, 21570127, 25463305]; ALPP [PMID 1495895, 19010312, 20036328]; BMP2 [PMID 19010312, 20036328, 20639315, 23313114, 25463305]; CGA [PMID 19010312, 20036328, 20926582, 25463305]; CGB3 [PMID 16085667, 18191855, 18832102, 19010312, 19368227, 19541795 and 15 more]; CGB5 [PMID 16085667, 18191855, 18832102, 19010312, 19368227, 19541795 and 15 more]; CGB8 [PMID 16085667, 18191855, 18832102, 19010312, 19368227, 19541795 and 15 more]; CRH [PMID 17170093, 19010312, 20036328, 25463305]; CX3CL1 [PMID 18292196, 19010312, 20036328, 25463305]; CYP11A1 [PMID 11502818, 15819722, 19010312, 20036328, 25463305]; CYP17A1 [PMID 14522586, 15555913, 15562394, 15640159, 16030167, 17950253 and 5 more]; CYP19A1 [PMID 12568797, 16030167, 16054388, 19010312, 20036328]; CYP1A1 [PMID 19879933, 21910479]; CYP1B1 [PMID 19879933, 21910479]; CYP3A4 [PMID 2509067, 21910479]; CYP3A7 [PMID 15985487, 19010312, 20036328]; F2 [PMID 19010312, 20036328, 22207716, 25463305]; F2R [PMID 19010312, 20036328, 22207716, 25463305]; F2RL3 [PMID 19010312, 20036328, 22207716, 25463305].
AKR1C3 catalyses a step that follows the step catalysed by FGF9 [PMID 19010312, 20036328, 22798350, 22872763, 25463305]; FSHB [PMID 15070871, 17099214, 17656051, 18325989, 18511507, 18535249 and 16 more]; GNRH1 [PMID 19010312, 19261682, 20036328, 25463305]; GSTA1 [PMID 17950253, 19010312, 20036328, 23650189, 25463305]; GSTA3 [PMID 17950253, 18426392, 19010312, 20036328, 23650189, 25463305]; HSD17B1 [PMID 16054388, 19010312, 20036328]; HSD17B2 [PMID 16054388, 17950253, 18855374, 19010312, 20036328]; HSD17B4 [PMID 16054388, 19010312, 20036328]; HSD17B7 [PMID 16054388, 19010312, 20036328]; HSD3B1 [PMID 2770297, 16054388, 17950253, 19010312, 19336506, 20036328 and 1 more]; IGF1 [PMID 17656051, 19010312, 19081562, 20036328, 21239528, 21315524 and 5 more]; IGF2 [PMID 19010312, 20036328, 24055520]; IL1B [PMID 12743569, 19751497, 20036328]; IL6 [PMID 19010312, 20036328]; LEP [PMID 19010312, 19849856, 20036328, 25463305]; LEPR [PMID 19010312, 19849856, 20036328, 25463305]; LHB [PMID 16740971, 17154301, 19010312, 19439726, 19617652, 19926922 and 10 more]; NAMPT [PMID 19010312, 20036328, 23315983, 25463305]; NOG [PMID 19010312, 20036328, 20639315, 25463305]; NPC1 [PMID 16174794, 20837989, 32588086, 33025066, 35972551]; NR5A1 [PMID 19010312, 20036328, 20045459, 25463305]; PAEP [PMID 15852231, 19010312, 20036328, 25463305]; PAPPA [PMID 19010312, 20036328, 20130263, 25463305]; POMC [PMID 19010312, 19489000, 20036328, 21332028, 25463305]; PRL [PMID 12650681, 19010312, 20036328, 25463305].
AKR1C3 catalyses a step that follows the step catalysed by RAD50 [PMID 19010312, 20036328, 21520325, 25463305]; SHBG [PMID 16926255, 19010312, 20036328]; SMAD2 [PMID 19010312, 20036328, 25463305]; SMAD3 [PMID 19010312, 20036328, 25463305]; STS [PMID 16054388, 19010312, 20036328]; TGFB1 [PMID 18511507, 19010312, 20036328, 25463305]; TNF [PMID 1993070, 12743569, 16030167, 16891052, 17950253, 19010312 and 3 more]; TP53 [PMID 21910479, 29471073]; VIP [PMID 19010312, 19926922, 20036328, 25463305].
AKR1C3 catalyses a step that precedes the step catalysed by ABCC3 [PMID 19010312, 20036328, 35066093]; AKR1C1 [PMID 11995921, 12604236, 14672942, 19010312, 25463305]; AKR1C2 [PMID 8573067, 11158055, 11995921, 12604236, 14672942, 17170221 and 3 more]; AKR1C4 [PMID 8543560, 11158055, 12604236, 14672942, 19010312, 25463305]; AKR1D1 [PMID 19010312, 20036328, 25500266]; CES1 [PMID 21049984]; CES2 [PMID 21049984]; CGA [PMID 16263811, 19010312, 19228890, 19603415, 19883722, 19921479 and 5 more]; CGB3 [PMID 16263811, 19010312, 20036328, 26049154, 26377646]; CGB5 [PMID 16263811, 19010312, 20036328, 26049154, 26377646]; CGB8 [PMID 16263811, 19010312, 20036328, 26049154, 26377646]; COMT [PMID 19010312, 20036328, 22285433]; CYP17A1 [PMID 14522586, 25463305]; CYP19A1 [PMID 4370479, 11751016, 16030167, 16054388, 16080194, 19010312 and 2 more]; CYP1A1 [PMID 10910964, 10975606, 11186135, 15142886, 15377160, 15507517 and 6 more]; CYP1A2 [PMID 10910964, 15961252, 16790556, 19010312, 20036328]; CYP1B1 [PMID 10910964, 11074351, 15142886, 15285606, 15377160, 15507517 and 7 more]; CYP2B6 [PMID 12464242, 19010312, 19833192, 20036328]; CYP3A4 [PMID 2271712, 9047321, 9714305, 11231118, 11377097, 12401345 and 49 more]; CYP3A43 [PMID 15548719, 19010312, 20036328]; CYP3A5 [PMID 15383492, 15499178, 15845858, 15876487, 16012074, 16263811 and 6 more]; CYP3A7 [PMID 15845858, 19010312, 20036328]; CYP46A1 [PMID 14640697, 19010312, 20036328]; DHRS11 [PMID 19010312, 20036328, 30926317]; FLG [PMID 16263811, 19010312, 20036328, 30245359].
AKR1C3 catalyses a step that precedes the step catalysed by FSHB [PMID 15781295, 16263811, 18401014, 18635743, 19010312, 19587329 and 6 more]; GPX1 [PMID 8428933, 15184668, 21910479]; GPX2 [PMID 8428933, 21910479]; GSTA1 [PMID 9084911, 20036328]; GSTA2 [PMID 9084911, 20036328]; GSTM1 [PMID 9084911, 20036328]; GSTP1 [PMID 15231573, 21910479]; GSTZ1 [PMID 1846734, 21910479]; HADH [PMID 10600649, 19010312, 20036328]; HSD17B1 [PMID 16054388, 19010312, 20036328]; HSD17B2 [PMID 16054388, 19010312, 20036328]; HSD17B4 [PMID 16054388, 19010312, 20036328]; HSD17B7 [PMID 16054388, 19010312, 20036328]; IL4 [PMID 20036328, 23688403]; LHB [PMID 16263811, 17579202, 19010312, 19440488, 20036328, 22247282 and 5 more]; LYPLA2 [PMID 25301951]; MPO [PMID 21910479, 34085520]; NR1I3 [PMID 19010312, 20036328, 32428594]; PAEP [PMID 17649829, 19010312, 20036328]; PRL [PMID 6643949, 16263811, 19010312, 20036328]; SLC22A7 [PMID 15901346, 20036328]; SOD1 [PMID 19243126, 21910479]; SOD2 [PMID 15964507, 16619034, 17895890, 18930813, 19265433, 19442656 and 4 more]; SULT1A1 [PMID 11181495, 16517757, 17433394, 19010312, 20036328]; SULT1A3 [PMID 11181495, 19010312, 20036328].
AKR1C3 catalyses a step that precedes the step catalysed by SULT1E1 [PMID 11301044, 18161906, 19010312, 19646966, 20036328, 23959441]; UGT1A1 [PMID 15117964, 15472229, 15593333, 15769885, 16051636, 17898154 and 7 more]; UGT1A10 [PMID 15117964, 15472229, 19010312, 20036328]; UGT1A3 [PMID 15117964, 15472229, 19010312, 20036328, 30776358]; UGT1A7 [PMID 15117964, 15502008, 19010312, 20036328]; UGT1A8 [PMID 15117964, 15472229, 17898154, 19010312, 20036328]; UGT1A9 [PMID 15472229, 19010312, 20036328]; UGT2B15 [PMID 7835232, 8399210, 16690804, 19010312, 20036328]; UGT2B17 [PMID 8798464, 19010312, 20036328]; UGT2B7 [PMID 15472229, 16051636, 17898154, 19010312, 20036328].
AKR1C3 changes the state of ACYP1 [PMID 19010312, 20036328, 27156127]; ADORA1 [PMID 19010312, 19698761, 20036328]; AGR2 [PMID 19010312, 20036328, 20531310]; AGT [PMID 19010312, 19698761, 20036328]; AHR [PMID 15026081, 16489025, 16675542, 19010312, 20036328, 20436506 and 6 more]; AICDA [PMID 19010312, 19139166, 20036328]; AKT1 [PMID 19010312, 19435893, 20036328, 21910479, 30296409]; ALB [PMID 21910479, 23246481]; AMY1A [PMID 21910479, 32714076]; APP [PMID 12182891, 19010312, 20036328, 21910479, 22906069, 25211009]; AR [PMID 6835285, 9182867, 9705896, 10435283, 10696776, 10875257 and 73 more]; ARF6 [PMID 19010312, 20036328, 27156127]; ARHGDIB [PMID 15843042, 20036328]; ARNT [PMID 16675542, 19010312, 20036328, 22071320, 22235307, 24299737]; AS3MT [PMID 21910479, 27721063]; ATM [PMID 21910479, 30296409]; ATP4A [PMID 19010312, 20036328, 27156127]; ATP7A [PMID 21242307, 21910479]; ATP7B [PMID 21242307, 21910479]; BECN1 [PMID 19010312, 20036328, 20525898, 21034808, 21910479]; BID [PMID 12574206, 15799720, 16157298, 16413991, 16647178, 19010312 and 5 more]; BLOC1S1 [PMID 19010312, 20036328, 29389661, 32088792]; BRCA1 [PMID 16417649, 16489025, 19010312, 20036328, 20631324]; BRD4 [PMID 21910479, 24759736]; BRD8 [PMID 19010312, 20036328, 29389661, 32088792].
AKR1C3 changes the state of BTRC [PMID 19010312, 20036328, 26990689]; C2CD3 [PMID 19010312, 20036328, 27156127]; CACNA1E [PMID 19010312, 20036328, 23197648]; CACNB3 [PMID 19010312, 20036328, 23197648]; CAD [PMID 16675542, 19010312, 20036328]; CAPN1 [PMID 19010312, 20036328, 24440569]; CARM1 [PMID 19010312, 20036328, 20360387]; CASP3 [PMID 9989825, 10936186, 12672908, 14505808, 14753751, 15242773 and 43 more]; CASP7 [PMID 21910479, 34077701]; CASP9 [PMID 12626342, 15876423, 19010312, 20036328, 20878536, 21910479 and 6 more]; CATSPERE [PMID 19010312, 20036328, 27156127]; CAV1 [PMID 21705337, 21910479, 25512378]; CAVIN1 [PMID 21705337, 21910479]; CBX3 [PMID 19010312, 20036328, 27156127]; CCDC158 [PMID 19010312, 20036328, 27156127]; CCDC47 [PMID 19010312, 20036328, 27156127]; CCL2 [PMID 10614622, 16317058, 18303122, 19010312, 19158351, 19442656 and 4 more]; CCL21 [PMID 21910479, 33491125]; CCL25 [PMID 21910479, 33491125]; CCL26 [PMID 21910479, 33491125]; CCL4 [PMID 21187079, 30806763]; CCL5 [PMID 21910479, 21963154]; CCN5 [PMID 19010312, 20036328, 29389661]; CCND1 [PMID 9705214, 19010312, 19838210, 20036328]; CCNE1 [PMID 19010312, 20036328, 23624423].
AKR1C3 changes the state of CCNG2 [PMID 19010312, 20036328, 22596188]; CD58 [PMID 19010312, 20036328, 27156127]; CD59 [PMID 12361925, 17045307, 21910479]; CDC14A [PMID 19010312, 20036328, 27156127]; CDH1 [PMID 18791180, 21910479]; CDH5 [PMID 21910479, 24211779]; CDK2 [PMID 9705214, 17138864, 19010312, 20036328, 21187079]; CDK4 [PMID 9705214, 19010312, 20036328]; CDKN1A [PMID 9705214, 17138864, 19010312, 20036328, 20696891, 21187079 and 3 more]; CDKN1B [PMID 17138864, 21187079]; CEBPB [PMID 9378980, 17395694, 19010312, 20036328, 21910479]; CHD9 [PMID 19010312, 20036328, 29389661]; CHRNA3 [PMID 11711029, 19010312, 20036328]; CHRNA4 [PMID 11517245, 19010312, 20036328]; CHRNB2 [PMID 11517245, 19010312, 20036328]; CHRNB4 [PMID 11711029, 19010312, 20036328]; CLU [PMID 21242307, 21910479]; CNOT1 [PMID 19010312, 20036328, 29389661]; COG3 [PMID 19010312, 20036328, 27156127]; COMT [PMID 19010312, 20036328, 30684530]; CREBBP [PMID 16417649, 17872375, 19010312, 19620290, 19698761, 20036328 and 7 more]; CSF2 [PMID 16317058, 19010312]; CTNNB1 [PMID 19010312, 20036328, 21910479, 24211779, 26990689, 27156127]; CTSD [PMID 2278856, 7498097, 7909315, 8384872, 8385571, 17157789 and 4 more]; CXCL1 [PMID 16317058, 19010312, 21910479, 33491125].
AKR1C3 changes the state of CXCL12 [PMID 19010312, 20036328, 20549624]; CXCL5 [PMID 21910479, 33491125]; CXCL6 [PMID 21910479, 33491125]; CXCL8 [PMID 8969274, 15337792, 16263811, 16517565, 19010312, 19401270 and 15 more]; CYC1 [PMID 19010312, 20036328, 27156127]; CYCS [PMID 20525898, 21910479]; CYP1A1 [PMID 15026081, 15837795, 15964790, 16675542, 19010312, 20036328 and 2 more]; CYP1B1 [PMID 19010312, 19563207, 20036328, 22071320, 24299737]; CYP2A6 [PMID 17646279, 19010312, 20036328]; CYP2C9 [PMID 19010312, 20036328, 21768169]; CYP3A4 [PMID 9047321, 19010312, 20036328]; DEK [PMID 19010312, 20036328, 23071688]; DHRS9 [PMID 19010312, 20036328, 20404318]; DHX30 [PMID 19010312, 20036328, 29389661]; DKK4 [PMID 21910479, 33491125]; DNAJA3 [PMID 19010312, 20036328, 27156127]; DNAJB11 [PMID 19010312, 20036328, 27156127]; DNMT1 [PMID 19010312, 20036328, 20631324, 32986415]; DNMT3B [PMID 19010312, 20036328, 30684530]; DYSF [PMID 19010312, 20036328, 27156127]; E2F1 [PMID 19010312, 20036328, 28880708]; EDN1 [PMID 14623829, 19010312, 20021702, 20036328, 21795739, 21910479]; EFHD2 [PMID 19010312, 20036328, 27156127]; EFR3A [PMID 19010312, 20036328, 27156127]; EGFR [PMID 19010312, 20036328, 31468104].
AKR1C3 changes the state of EIF2S1 [PMID 19010312, 20036328, 27156127]; EIF4E [PMID 9545260, 21910479]; EIF4EBP1 [PMID 9545260, 21910479]; ENAH [PMID 19010312, 20036328, 27156127]; EP300 [PMID 16489025, 18487222, 19010312, 20036328, 20048160, 22258452 and 8 more]; ESR1 [PMID 8858116, 9048584, 9168004, 9391166, 9439733, 9460653 and 203 more]; ESR2 [PMID 8650195, 9492041, 10619402, 10964929, 11014220, 11258963 and 62 more]; ESRRG [PMID 19010312, 20036328, 22935422]; EZH2 [PMID 19010312, 20036328, 25088689]; FAS [PMID 19010312, 19139166, 20036328]; FGF2 [PMID 8849686, 21910479]; FGFR1 [PMID 8849686, 21910479]; FHL2 [PMID 15666801, 19010312, 20036328]; FLNC [PMID 19010312, 20036328, 27156127]; FLT1 [PMID 19010312, 19828145, 20036328]; FN1 [PMID 15086456, 21910479]; FOS [PMID 17157789, 19010312, 20036328]; FOXA1 [PMID 19010312, 22258452]; FOXM1 [PMID 19010312, 20036328, 20208560]; FOXO1 [PMID 19010312, 20036328, 21768169]; FSHB [PMID 15535423, 16263811, 16318399, 19010312, 20036328]; G6PC1 [PMID 19010312, 20036328, 21768169]; GABRA1 [PMID 25463305, 29038840]; GABRA2 [PMID 25463305, 29038840]; GABRA4 [PMID 25463305, 29038840].
AKR1C3 changes the state of GABRA6 [PMID 25463305, 29038840]; GABRB1 [PMID 25463305, 29038840]; GABRB2 [PMID 25463305, 29038840]; GABRB3 [PMID 25463305, 29038840]; GABRD [PMID 25463305, 29038840]; GABRG2 [PMID 25463305, 29038840]; GAS6 [PMID 19010312, 20048160]; GATA2 [PMID 19010312, 22258452]; GH1 [PMID 15772906, 19010312, 20036328]; GIPC1 [PMID 19010312, 20036328, 27156127]; GLUD1 [PMID 19010312, 20036328, 27156127]; GNA12 [PMID 19010312, 20036328, 27156127]; GNAQ [PMID 19010312, 20036328, 23665804, 27156127, 29389661, 32088792]; GNB3 [PMID 19010312, 20036328, 27156127]; GNRH1 [PMID 10566683, 19010312, 20036328]; GPC4 [PMID 19010312, 20036328, 27156127]; GPER1 [PMID 17088055, 19010312, 20036328, 21300668, 25616260, 28858478 and 1 more]; GPS2 [PMID 19010312, 19858209, 20036328]; GREB1 [PMID 19010312, 20036328, 20068169, 20846786, 23019147, 23583297 and 3 more]; GSK3B [PMID 19010312, 20036328, 26990689]; GSN [PMID 19010312, 20036328, 29389661]; H1-3 [PMID 19010312, 20036328, 27156127]; H19 [PMID 17962382, 19010312, 20036328]; HDAC1 [PMID 16489025, 19010312, 20036328, 30684530]; HELZ2 [PMID 19010312, 20036328, 29389661, 32088792].
AKR1C3 changes the state of HMGB1 [PMID 17513788, 21910479]; HMOX1 [PMID 21552291, 21910479]; HNF4A [PMID 19010312, 20036328, 21768169]; HOXA10 [PMID 15236964, 15890768, 19010312, 20036328]; HOXB9 [PMID 19010312, 20036328, 27182052]; HOXC6 [PMID 19010312, 20036328, 25725483]; HPRT1 [PMID 7508562, 21910479, 22539617]; HR [PMID 19010312, 20036328, 29389661]; HSD11B1 [PMID 16263811, 19010312, 20036328, 25526675]; HSD17B10 [PMID 19010312, 20036328, 25463305, 25526675, 27156127]; HSD17B2 [PMID 19010312, 20036328, 21972996]; HSDL2 [PMID 19010312, 20036328, 25526675]; HSF2 [PMID 17395694, 19010312, 20036328]; HSPA1A [PMID 17513788, 21910479]; HSPA7 [PMID 19010312, 20036328, 27156127]; HSPB1 [PMID 11174852, 19010312, 19698761, 20036328]; HSPB8 [PMID 19010312, 20036328, 22071320, 31614463]; HSPH1 [PMID 19010312, 20036328, 31614463]; HTR1A [PMID 19010312, 20036328, 21990073]; ICAM1 [PMID 21910479, 28214884]; IDH3A [PMID 19010312, 20036328, 27156127]; IGF1 [PMID 15809018, 16263811, 16368782, 17872375, 19010312, 19920132 and 2 more]; IGF1R [PMID 16024245, 19010312, 19815064, 20036328, 23094148]; IGF2 [PMID 16037384, 19010312, 20036328]; IGFBP1 [PMID 19010312, 20036328, 20085912].
AKR1C3 changes the state of IGFBP2 [PMID 15809018, 19010312, 20036328]; IGFBP3 [PMID 15809018, 16263811, 16368782, 19010312, 20036328]; IKBKG [PMID 21910479, 30296409]; IL11 [PMID 19010312, 20036328, 20074812]; IL12A [PMID 19010312, 20036328, 20130130]; IL12B [PMID 19010312, 20036328, 20130130]; IL16 [PMID 21187079, 30806763]; IL18 [PMID 18951874, 21910479]; IL1B [PMID 16934544, 19010312, 20036328, 21910479, 29274434]; IL1R1 [PMID 16354686, 21910479]; IL1RN [PMID 16934544, 19010312, 20036328]; IL22 [PMID 21910479, 33491125]; IL5 [PMID 19879285, 36399404]; IL6 [PMID 9378980, 10022265, 12538720, 15528032, 15983630, 16317058 and 16 more]; IL6ST [PMID 21910479, 33491125]; ILK [PMID 19010312, 20036328, 29389661, 32088792]; INF2 [PMID 19010312, 20036328, 27156127]; INHBA [PMID 17636213, 19010312, 20036328]; IRS1 [PMID 19010312, 19435893, 20036328]; ITGA2 [PMID 12500026, 21187079]; ITGB1 [PMID 12500026, 21187079]; ITGB3BP [PMID 19010312, 20036328, 29389661]; JMJD1C [PMID 19010312, 20036328, 29389661]; JPT2 [PMID 19010312, 20036328, 27156127]; JUN [PMID 17088408, 17395694, 19010312, 20036328].
AKR1C3 changes the state of JUND [PMID 19010312, 20036328, 23019147]; KARS1 [PMID 19010312, 20036328, 27156127]; KAT2B [PMID 19010312, 20036328, 24771768]; KAT5 [PMID 19010312, 20036328, 29389661, 32088792]; KEAP1 [PMID 21910479, 25742418]; KHDRBS2 [PMID 19010312, 20036328, 27156127]; KLK3 [PMID 9231780, 15950459, 16648561, 16951154, 18487222, 19010312 and 6 more]; KLRC1 [PMID 17962382, 19010312, 20036328]; KLRC3 [PMID 17395694, 19010312, 20036328]; KMT2B [PMID 19010312, 20036328, 29389661]; KMT2C [PMID 19010312, 20036328, 25088689, 25725483, 27182052]; KMT2D [PMID 19010312, 20036328, 25088689, 32088792]; KRT19 [PMID 19010312, 20036328, 20160136]; KRT28 [PMID 19010312, 20036328, 27156127]; KRT33B [PMID 19010312, 20036328, 27156127]; L1CAM-AS1 [PMID 19010312, 20036328, 27156127]; LCN2 [PMID 19010312, 19698761, 20036328]; LCOR [PMID 19010312, 20036328, 23665804, 29389661, 32088792]; LHB [PMID 909588, 2685008, 3299987, 15535423, 15572414, 16263811 and 7 more]; LHX4 [PMID 19010312, 20036328, 31614463]; LLGL2 [PMID 17962382, 19010312, 20036328]; LMNB2 [PMID 19010312, 20036328, 27156127]; LRRFIP1 [PMID 19010312, 20036328, 27156127]; MAGOH [PMID 19010312, 20036328, 27156127]; MAK [PMID 16951154, 19010312].
AKR1C3 changes the state of MAP2K7 [PMID 21910479, 28939911]; MAP3K5 [PMID 21910479, 28939911]; MAP4K3 [PMID 19010312, 20036328, 23019147]; MBD2 [PMID 19010312, 20036328, 20631324, 30684530]; MDM2 [PMID 21552291, 21910479]; MED1 [PMID 15650019, 19010312, 20036328, 29389661, 32088792]; MED25 [PMID 19010312, 20036328, 27273787]; MEN1 [PMID 19010312, 20036328, 29389661]; MGMT [PMID 19010312, 20036328, 29389661]; MIF [PMID 21910479, 33491125]; MIR34B [PMID 19010312, 20036328, 22113133]; MMP1 [PMID 17157789, 19010312, 20036328]; MMP2 [PMID 15531749, 19010312, 20036328, 21910479, 36142876]; MMP3 [PMID 16009159, 19010312, 20036328]; MMP7 [PMID 16009159, 19010312, 20036328]; MMP9 [PMID 15531749, 19010312, 20036328, 20951759, 21910479]; MT-ATP6 [PMID 19010312, 20036328, 21034808]; MTA1 [PMID 19010312, 20036328, 29389661]; MTOR [PMID 21910479, 30296409]; MYC [PMID 17157789, 19010312, 19698761, 20036328, 23071688, 24759320]; MYD88 [PMID 16354686, 21910479]; MYH10 [PMID 16901965, 19010312, 20036328]; N4BP3 [PMID 19010312, 20036328, 27156127]; NCOA1 [PMID 10964929, 15236964, 15650019, 16489025, 16648561, 16819505 and 14 more]; NCOA2 [PMID 10964929, 15084758, 16648561, 17395694, 17872375, 19010312 and 9 more].